Relations of Homo sapiens EFNA1 in Comparative Toxicogenomics Database, through Pathway Commons
Gene-to-gene relations here were derived automatically, often by joining two papers through a shared chemical. They need not mean that one gene acts on the other.

EFNA1 changes the state of EPHA2.
EFNA1 has its expression controlled by NOG [PMID 27188386]; PPARA [PMID 19710929]; PPARG [PMID 16197558]; TGFB1 [PMID 30165855].
EFNA1 has its state changed by SLCO1B1 [PMID 16534140, 21479221, 22022402, 22529030, 23489211]; SLCO1B3 [PMID 16534140, 21479221, 22529030, 23489211]; SULT2A1 [PMID 21479221, 22529030, 23489211].
EFNA1 is affected by (-)-epigallocatechin 3-gallate [PMID 22079256]; 17beta-estradiol [PMID 15072547, 15223131, 23019147, 26865669, 28711546, 30165855 and 4 more]; 2,3,7,8-tetrachlorodibenzodioxine [PMID 12377990, 23238561, 34747641]; 2-methylcholine [PMID 21179406]; 5-aza-2'-deoxycytidine [PMID 23300844]; Arsenic [PMID 31135185]; Arsenic Trioxide [PMID 20458559]; Copper [PMID 30911355]; Delta(9)-tetrahydrocannabinol [PMID 29691375]; Enterolactone [PMID 19167446]; Glyphosate [PMID 28711546, 31295307]; Lactic Acid [PMID 30851411]; N(alpha)-methyl-L-tryptophan [PMID 31054353]; Resveratrol [PMID 19167446]; S-(1,2-dichlorovinyl)-L-cysteine [PMID 33725128, 35811015]; adefovir pivoxil [PMID 25596134]; afimoxifene [PMID 15072547, 21233418]; all-trans-retinoic acid [PMID 20488242, 23724009]; aristolochic acid A [PMID 33212167]; arsenite(3-) [PMID 18191166, 31646340]; azoxystrobin [PMID 33512557]; belinostat [PMID 26272509, 27188386]; benzo[a]pyrene [PMID 17879257, 19770486, 20064835, 21569818, 22228805, 32234424 and 1 more]; benzo[a]pyrene diol epoxide I [PMID 19150397]; bis(2-chloroethyl) sulfide [PMID 25102026].
EFNA1 is affected by bis(2-ethylhexyl) phthalate [PMID 19850644, 31163220]; bisphenol A [PMID 25181051, 28711546, 30903817, 30951980, 32145629, 32156529 and 1 more]; cadmium atom [PMID 31646340]; cadmium dichloride [PMID 25596134]; calcitriol [PMID 26485663]; chelator [PMID 30911355]; chloroacetaldehyde [PMID 25596134]; cholanic acid [PMID 22529030]; cidofovir anhydrous [PMID 25596134]; ciglitazone [PMID 16197558]; cisplatin [PMID 23300844, 25596134]; clodronic acid [PMID 25596134]; clomiphene [PMID 26865669]; copper(II) sulfate [PMID 19549813]; coumestrol [PMID 19167446]; cyclosporin A [PMID 25562108, 25596134, 27989131]; cytarabine [PMID 21198554]; diazinon [PMID 22964155]; diethylstilbestrol [PMID 26865669]; dioxygen [PMID 20042640, 24403227, 25596134, 26516004]; dorsomorphin [PMID 27188386]; doxorubicin [PMID 29803840]; entinostat [PMID 26272509, 27188386]; estrogen [PMID 21233418]; estrone [PMID 26865669].
EFNA1 is affected by fulvestrant [PMID 15072547, 26865669, 31646340]; genistein [PMID 26865669]; hemin [PMID 32198055]; hydrogen peroxide [PMID 20044591]; hydroquinone [PMID 32198055]; ifosfamide [PMID 25596134]; leflunomide [PMID 28988120]; lipopolysaccharide [PMID 16415329, 35811015]; lithocholic acid [PMID 21479221, 22529030, 23489211]; mercury dibromide [PMID 27188386]; mestranol [PMID 26865669]; nickel dichloride [PMID 17312168]; nickel sulfate [PMID 18651567, 18832182]; niclosamide [PMID 36318118]; p-chloromercuribenzoic acid [PMID 26272509, 27188386]; paclitaxel [PMID 19682730]; panobinostat [PMID 26272509, 27188386]; paracetamol [PMID 21420995, 29067470, 33387578]; phenylmercury acetate [PMID 26272509, 27188386]; pirinixic acid [PMID 19710929]; potassium chromate [PMID 22079256]; progesterone [PMID 18037150, 23012394, 23018184]; quercetin [PMID 21632981]; raloxifene hydrochloride [PMID 26865669]; silicon dioxide [PMID 25895662].
EFNA1 is affected by sulforaphane [PMID 31838189]; sunitinib [PMID 31533062]; temozolomide [PMID 31758290]; trichostatin A [PMID 24935251, 26272509, 27188386, 28542535]; troglitazone [PMID 19140230]; tunicamycin [PMID 22378314]; valproic acid [PMID 23179753, 24383497, 24935251, 25979313, 26272509, 27188386 and 1 more]; vorinostat [PMID 26272509, 27188386]; zinc sulfate [PMID 16330358]; zoledronic acid [PMID 24714768, 25596134].
EFNA1 is in a complex with EPHA2.